# C-C chemokine receptor type 10
KEGG ortholog K04185
Symbol: CCR10

[Pathways]
Cytokine-cytokine receptor interaction (map04060)
Viral protein interaction with cytokine and cytokine receptor (map04061)
Chemokine signaling pathway (map04062)
Intestinal immune network for IgA production (map04672)

[Functional classification]
KEGG Orthology (KO) > Brite Hierarchies > Protein families: signaling and cellular processes > G protein-coupled receptors
KEGG Orthology (KO) > Brite Hierarchies > Protein families: signaling and cellular processes > Cytokine receptors
G protein-coupled receptors > Rhodopsin family > Chemokine > CC Chemokine
Cytokine receptors > Chemokine receptors > CC Chemokine

[Genes in model organisms]
Homo sapiens (human): CCR10
Mus musculus (house mouse): Ccr10
Rattus norvegicus (rat): Ccr10

[Cross-references]
GO: 0016493

[References]
Jarmin DI et al. Cutting edge: identification of the orphan receptor G-protein-coupled receptor 2 as CCR10, a specific receptor for the chemokine ESkine. J Immunol 164:3460-4 (2000) doi:10.4049/jimmunol.164.7.3460
